Pathway figure: Proposed reaction pathway for disaccharide formation with substoichiometric amount of BSP/Tf2O
Paper: Reactivity-based one-pot total synthesis of fucose GM1 oligosaccharide: A sialylated antigenic epitope of small-cell lung cancer. Tony Kwok-Kong Mong, et al. Proc Natl Acad Sci U S A. 2003 Feb 4;100(3):797-802. PMC298681, F3

Caption: Proposed reaction pathway for disaccharide formation with substoichiometric amount of BSP/Tf2O. Reagents and conditions were BSP, Tf2O, CH2Cl2, −70°C to 0°C, 95%.
